Cholesterol, HDL
Danio rerio, Comparative Toxicogenomics Database, MeSH D008076

Effects on cell and tissue processes:
- [2-amino-3-methylimidazo(4,5-f)quinoline affects lipid metabolic process] which results in decreased abundance of Cholesterol, HDL, in Liver (PMID 34563632)
